iYL1228: Transport
Organism: Klebsiella pneumoniae subsp. pneumoniae MGH 78578
20 reactions and 9 genes.

reaction | equation | compartment | EC | gene rule | PMID
Arabinose modified core oligosaccharide lipid A transport via vector (periplasm to extracellular) | 4-Amino-4-deoxy-L-arabinose modified core oligosaccharide lipid A [periplasm] => 4-Amino-4-deoxy-L-arabinose modified core oligosaccharide lipid A [extracellular space] | several | - | - | -
Acetate reversible transport via proton symport (periplasm) | Acetate [periplasm] + H+ [periplasm] <=> Acetate [cytosol] + H+ [cytosol] | several | - | - | -
Citrate transport via acetate antiport | Acetate [cytosol] + Citrate [extracellular space] => Acetate [extracellular space] + Citrate [cytosol] | several | - | KPN_00055 | -
Acetaldehyde reversible transport (periplasm) | Acetaldehyde [periplasm] <=> Acetaldehyde [cytosol] | several | - | KPN_SPONT | -
R R  butanediol transport | R R 2 3 Butanediol C4H10O2 [cytosol] <=> R R 2 3 Butanediol C4H10O2 [extracellular space] | several | - | - | -
Cellobiose transport via ATP transporter | ATP C10H12N5O13P3 [cytosol] + Cellobiose [extracellular space] + H2O [cytosol] => ADP C10H12N5O10P2 [cytosol] + Cellobiose [cytosol] + H+ [cytosol] + Phosphate [cytosol] | several | - | - | -
CO2 transporter via diffusion (periplasm) | CO2 [periplasm] <=> CO2 [cytosol] | several | - | KPN_SPONT | -
Cyanide sulfurtransferase (periplasmic) | Hydrogen cyanide + Thiosulfate => H+ + Sulfite + Thiocyanate | periplasm | 2.8.1.1 | ynjE [KPN_01213] | -
L-cysteine uptake via ABC system (periplasm) | ATP C10H12N5O13P3 [cytosol] + L-Cysteine [periplasm] + H2O [cytosol] => ADP C10H12N5O10P2 [cytosol] + L-Cysteine [cytosol] + H+ [cytosol] + Phosphate [cytosol] | several | 3.6.3.21 | - | -
Diacetyl transport out via proton antiport | Diacetyl C4H6O2 [cytosol] + H+ [extracellular space] => Diacetyl C4H6O2 [extracellular space] + H+ [cytosol] | several | - | - | -
Ethanol reversible transport via proton symport (periplasm) | Ethanol [periplasm] + H+ [periplasm] <=> Ethanol [cytosol] + H+ [cytosol] | several | - | - | -
Iron (III) transport via ABC system (periplasm to cytoplasm) | ATP C10H12N5O13P3 [cytosol] + Iron (Fe3+) [periplasm] + H2O [cytosol] => ADP C10H12N5O10P2 [cytosol] + Iron (Fe3+) [cytosol] + H+ [cytosol] + Phosphate [cytosol] | several | 3.6.3.30 | - | -
Hydrogen transport diffusion (periplasm) | Hydrogen [periplasm] <=> Hydrogen [cytosol] | several | - | KPN_SPONT | -
Inositol transport in via proton symport | H+ [extracellular space] + Myo-Inositol [extracellular space] <=> H+ [cytosol] + Myo-Inositol [cytosol] | several | - | - | -
NADH: quinone oxidoreductas, NQR-type | 4 H+ [cytosol] + Sodium [cytosol] + Nicotinamide adenine dinucleotide - reduced [cytosol] + Ubiquinone-8 [cytosol] <=> 3 H+ [periplasm] + Sodium [periplasm] + Nicotinamide adenine dinucleotide [cytosol] + Ubiquinol-8 [cytosol] | several | - | KPN_00240 and KPN_00243 and KPN_00241 and KPN_00244 and KPN_00242 and KPN_00239 | -
NMN transport via NMN glycohydrolase (periplasm) | H2O [cytosol] + NMN C11H14N2O8P [periplasm] => H+ [cytosol] + Nicotinamide [cytosol] + Alpha-D-Ribose 5-phosphate [cytosol] | several | 3.2.2.14 | - | -
O2 transport via diffusion (periplasm) | O2 [periplasm] <=> O2 [cytosol] | several | - | KPN_SPONT | -
Phenylacetaldehyde reversible transport via proton symport (periplasm) | H+ [periplasm] + Phenylacetaldehyde [periplasm] <=> H+ [cytosol] + Phenylacetaldehyde [cytosol] | several | - | - | -
Pyruvate reversible transport via proton symport (periplasm) | H+ [periplasm] + Pyruvate [periplasm] <=> H+ [cytosol] + Pyruvate [cytosol] | several | - | - | -
Succinate transport out via proton antiport (periplasm) | H+ [periplasm] + Succinate [cytosol] => H+ [cytosol] + Succinate [periplasm] | several | - | - | -

Genes: KPN_SPONT, KPN_00055, ynjE, KPN_00240, KPN_00243, KPN_00241, KPN_00244, KPN_00242, KPN_00239